Organism: Mus musculus
Specific function: Component of the BRCA1-A complex, a complex that specifically recognizes 'Lys-63'-linked ubiquitinated histones H2A and H2AX at DNA lesions sites, leading to target the BRCA1-BARD1 heterodimer to sites of DNA damage at double-strand breaks (DSBs). The BRCA1-A complex also possesses deubiquitinase activity that specifically removes 'Lys-63'-linked ubiquitin on histones H2A and H2AX. In the BRCA1-A complex, it acts as an adapter that bridges the interaction between BABAM1/NBA1 and the rest of the complex, thereby being required for the complex integrity and modulating the E3 ubiquitin ligase activity of the BRCA1-BARD1 heterodimer. Probably also plays a role as a component of the BRISC complex, a multiprotein complex that specifically cleaves 'Lys-63'-linked ubiquitin (By similarity). May regulate TNF-alpha signaling through its interactions with TNFRSF1A.Component of the BRCA1-A complex, a complex that specifically recognizes 'Lys-63'-linked ubiquitinated histones H2A and H2AX at DNA lesions sites, leading to target the BRCA1-BARD1 heterodimer to sites of DNA damage at double-strand breaks (DSBs). The BRCA1-A complex also possesses deubiquitinase activity that specifically removes 'Lys-63'-linked ubiquitin on histones H2A and H2AX. In the BRCA1-A complex, it acts as an adapter that bridges the interaction between BABAM1/NBA1 and the rest of the complex, thereby being required for the complex integrity and modulating the E3 ubiquitin ligase activity of the BRCA1-BARD1 heterodimer. Component of the BRISC complex, a multiprotein complex that specifically cleaves 'Lys-63'-linked ubiquitin in various substrates. Within the BRISC complex, acts as an adapter that bridges the interaction between BABAM1/NBA1 and the rest of the complex, thereby being required for the complex integrity. The BRISC complex is required for normal mitotic spindle assembly and microtubule attachment to kinetochores via its role in deubiquitinating NUMA1. The BRISC complex plays a role in interferon signaling via its role in the deubiquitination of the interferon receptor IFNAR1; deubiquitination increases IFNAR1 activity by enhancing its stability and cell surface expression. Down-regulates the response to bacterial lipopolysaccharide (LPS) via its role in IFNAR1 deubiquitination. May play a role in homeostasis or cellular differentiation in cells of neural, epithelial and germline origins (By similarity). May also act as a death receptor-associated anti-apoptotic protein, which inhibits the mitochondrial apoptotic pathway. May regulate TNF-alpha signaling through its interactions with TNFRSF1A; however these effects may be indirect (PubMed:9737713).
Domains: BRE (PF06113)

## Associated metabolites
Lipopolysaccharide

## Pathways
Homologous recombination (map03440)

## Gene Ontology
Biological process: chromatin organization; positive regulation of DNA repair; double-strand break repair; response to ionizing radiation; cell division; cell cycle; negative regulation of apoptotic process; response to DNA damage stimulus; apoptotic process; signal transduction involved in G2 DNA damage checkpoint
Cellular component: cytosol; BRISC complex; BRCA1-A complex; nuclear ubiquitin ligase complex; nucleus; cytoplasm
Molecular function: polyubiquitin binding; tumor necrosis factor receptor binding

## References
PMID 15489334, PMID 16141072, PMID 21183079, PMID 14565866, PMID 9737713, PMID 11676476

Protein: BRISC and BRCA1-A complex member 2 (gene BABAM2, UniProt Q8K3W0, HMDBP13780); also called BRCA1-A complex subunit BRE, BRCA1/BRCA2-containing complex subunit 45, Brain and reproductive organ-expressed protein